Alpha-zeacarotene biosynthesis in Solanum lycopersicum (Tomato) (Lycopersicon esculentum)

Class: Carotenoid biosynthesis

Member: Lycopene epsilon cyclase, chloroplastic, gene CRTL-E-1, UniProt O65837, EC 5.5.1.18
  a carotenoid psi-end derivative = a carotenoid epsilon-end derivative [RHEA:55616]
  Location: Plastid, chloroplast membrane; Multi-pass membrane protein
  Evidence for the pathway: curator inference
